mmu-miR-379-5p
Mus musculus, miRTarBase

Content: experimentally tested microRNA to target interactions; genes are those of the organism named

Repressed targets with strong evidence (1):
- Fis1 (fission, mitochondrial 1): Immunohistochemistry (IHC), Luciferase reporter assay, RNA-seq, qRT-PCR (site CUGACCCCUGUAGUCUACCU); PMID 33398021

Weak evidence from HITS-CLIP, PMID 23142080 (3):
- D930020B18Rik (RIKEN cDNA D930020B18 gene)
- Fam161b (family with sequence similarity 161, member B)
- Plekhm3 (pleckstrin homology and RUN domain containing M3)

Weak evidence from HITS-CLIP, PMID 25083871 (1):
Cnih3

Weak evidence from HITS-CLIP, PMID 26203562 (1):
Slc11a2
